tetrabromopyrrole biosynthetic gene cluster from Pseudoalteromonas sp. PS5 (MIBiG BGC0001464)

Organism: Pseudoalteromonas sp. PS5 (NCBI taxon 1437473)
Biosynthetic class: other
Locus: KR011923.1
Annotation: completeness unknown, quality questionable.

Compounds
tetrabromopyrrole: C4HBr4N, 378.6842 Da; SMILES C1(=C(NC(=C1Br)Br)Br)Br; bioactivity: antibacterial, antifungal, antiprotozoal at 2.6 micromolar; database ids pubchem:4605890

Genes, in cluster order
bmp10 (AKJ75105.1; 411 aa, - strand): ferredoxin reductase. predicted role: biosynthetic, additional; domains Pyr_redox_2
bmp9 (AKJ75106.1; 106 aa, - strand): ferredoxin
bmp1 (AKJ75107.1; 357 aa, + strand): prolyl acyl carrier protein thioesterase didomian. predicted role: biosynthetic, additional; domain order PP-binding
bmp2 (AKJ75108.1; 406 aa, + strand): FADH2-dependent pyrrolyl-S-ACP brominase. predicted role: biosynthetic, additional; domains Pyr_redox_2, Trp_halogenase
bmp3 (AKJ75109.1; 380 aa, + strand): FADH2-dependent prolyl-S-ACP dehydrogenase. predicted role: biosynthetic, additional; domains Acyl-CoA_dh_N, Acyl-CoA_dh_M, Acyl-CoA_dh_1
bmp4 (AKJ75110.1; 498 aa, + strand): L-proline adenyl transferase. predicted role: biosynthetic, additional; domain order AMP-binding

References: PMID 27001835, doi:10.1016/j.ijantimicag.2022.106523, doi:10.3390/md12052802